Organism: Homo sapiens
Source: UbiBrowser, known E3 ligase substrates

Substrates (3):
- ESR1 (estrogen receptor 1): PMID 32973333
- RNF181 (ring finger protein 181): PMID 18331836
- ITGA2B (integrin subunit alpha 2b): PMID 22199232

E3 family: RING
E3 ubiquitin ligase: RNF181 (ring finger protein 181)
